solute carrier family 10 (sodium/bile acid cotransporter), member 6
KEGG ortholog K14346
Symbol: SLC10A6, SOAT

[Functional classification]
* KEGG Orthology (KO) > Brite Hierarchies > Protein families: signaling and cellular processes > Transporters
* Transporters > Solute carrier family (SLC) > SLC10: Sodium bile salt cotransporter

[Genes in model organisms]
* Homo sapiens (human): SLC10A6
* Mus musculus (house mouse): Slc10a6
* Rattus norvegicus (rat): Slc10a6

[Cross-references]
* GO: 0008508
* TC: 2.A.28.1.3 2.A.28.1.4

[References]
* Geyer J et al. The solute carrier family SLC10: more than a family of bile acid transporters regarding function and phylogenetic relationships. Naunyn Schmiedebergs Arch Pharmacol 372:413-31 (2006) doi:10.1007/s00210-006-0043-8
